# References for The Channel-forming Oxyopinin Peptide (Oxyopinin) Family (TC 1.C.68)

Corzo, G., E. Villegas, F. Gómez-Lagunas, L.D. Possani, O.S. Belokoneva, and T. Nakajima. (2002). Oxyopinins, large amphipathic peptides isolated from the venom of the wolf spider Oxyopes kitabensis with cytolytic properties and positive insecticidal cooperativity with spider neurotoxins. J. Biol. Chem. 277: 23627-23637.
Frazão, B., V. Vasconcelos, and A. Antunes. (2012). Sea anemone (Cnidaria, Anthozoa, Actiniaria) toxins: an overview. Mar Drugs 10: 1812-1851.